CTP biosynthesis via de novo pathway in Neisseria gonorrhoeae (strain NCCP11945)

Class: Pyrimidine metabolism

Sub-pathway: CTP from UDP
Step 2 of 2: CTP synthase, gene pyrG (NGK_0301), UniProt B4RJ40, EC 6.3.4.2
  UTP + L-glutamine + ATP + H2O = CTP + L-glutamate + ADP + phosphate + 2 H(+) [RHEA:26426]
  L-glutamine + H2O = L-glutamate + NH4(+) [RHEA:15889]
  UTP + NH4(+) + ATP = CTP + ADP + phosphate + 2 H(+) [RHEA:16597]
  Regulation: Allosterically activated by GTP, when glutamine is the substrate; GTP has no effect on the reaction when ammonia is the substrate. The allosteric effector GTP functions by stabilizing the protein conformation that binds the tetrahedral intermediate(s) formed during glutamine hydrolysis. Inhibited by the product CTP, via allosteric rather than competitive inhibition.
  Function: Catalyzes the ATP-dependent amination of UTP to CTP with either L-glutamine or ammonia as the source of nitrogen. Regulates intracellular CTP levels through interactions with the four ribonucleotide triphosphates.
  Evidence for the pathway: by sequence model
